Pathway: (R)-pantothenate biosynthesis
Organism: Pelotomaculum thermopropionicum (strain DSM 13744 / JCM 10971 / SI)

Class: Cofactor biosynthesis

Sub-pathway: beta-alanine from L-aspartate
Step 1 of 1: Aspartate 1-decarboxylase, gene panD (PTH_0222), UniProt A5D5T6, EC 4.1.1.11
  L-aspartate + H(+) = beta-alanine + CO2 [RHEA:19497]
  Cofactors: pyruvate
  Location: Cytoplasm
  Function: Catalyzes the pyruvoyl-dependent decarboxylation of aspartate to produce beta-alanine.
  Evidence for the pathway: by sequence model

Sub-pathway: (R)-pantothenate from (R)-pantoate and beta-alanine
Step 1 of 1: Pantothenate synthetase, gene panC (PTH_0221), UniProt A5D5T5, EC 6.3.2.1
  (R)-pantoate + beta-alanine + ATP = (R)-pantothenate + AMP + diphosphate + H(+) [RHEA:10912]
  Location: Cytoplasm
  Function: Catalyzes the condensation of pantoate with beta-alanine in an ATP-dependent reaction via a pantoyl-adenylate intermediate.
  Evidence for the pathway: by sequence model
